Organism: Cordyceps militaris CM01
Core enzymes: HR-PKS, NRPS

Genes, in cluster order
- Cm3B (CCM_01282; EGX96624.1; 2520 aa, -): polyketide synthase Cm3B
- Cm3C (CCM_01283; EGX96625.1; 485 aa, +): acyltransferase Cm3C
- Cm3D (CCM_01284; EGX96626.1; 566 aa, -): CoA ligase Cm3D
- Cm3A (CCM_01285; EGX96627.1; 4760 aa, +): nonribosomal peptide synthetase Cm3A

References: PMID 31926180, doi:10.1016/j.jbiotec.2020.01.002

The cluster makes beauveriolide I (FunBGCs FBGC00297).